1-(2-Carboxyphenylamino)-1-deoxy-D-ribulose 5-phosphate
KEGG compound C01302

## Properties
* Formula: C12H16NO9P
* Exact mass: 349.0563
* Mol weight: 349.23

## Reactions
* 1-(2-Carboxyphenylamino)-1-deoxy-D-ribulose 5-phosphate <=> Indoleglycerol phosphate + CO2 + H2O (R03508, EC 4.1.1.48)
* N-(5-Phospho-D-ribosyl)anthranilate <=> 1-(2-Carboxyphenylamino)-1-deoxy-D-ribulose 5-phosphate (R03509, EC 5.3.1.24)

## Pathways
* Phenylalanine, tyrosine and tryptophan biosynthesis (map00400)
* Metabolic pathways (map01100)
* Biosynthesis of secondary metabolites (map01110)
* Biosynthesis of amino acids (map01230)

## Modules
* Tryptophan biosynthesis, chorismate => tryptophan (M00023)

## Cross-references
* PubChem: 4520
* ChEBI: 29112
* KNApSAcK: C00007450
* J-GLOBAL: J2.634.852H
